Pathway figure: FGFR signaling pathway
Paper: The Function of FGFR1 Signalling in the Spinal Cord: Therapeutic Approaches Using FGFR1 Ligands after Spinal Cord Injury. Barbara Haenzi, et al. Neural Plast. 2017;2017:2740768. PMC5286530, F1
Candidate Homo sapiens genes, from OCR of the figure and alias matching: FGF1, FGF10, FGF21, FGF3, FGF22, FGF7, TK1, TK2, GRB2, GAB1, STAT1, STAT3, TES

Caption: The FGFR signaling pathway. (a) Schematic of the structure of FGF receptors and the binding specificities of the FGF ligands. (b) Depiction of the FGFR downstream signalling. HS: heparan sulfate; PIP2: phosphatidylinositol 4,5-bisphosphate; IP3 inositoltriphosphate; PLCγ: phospholipase C; DAG: diacylglycerol; GRB2: growth factor receptor-bound protein 2; GAB1: GRB2 associated binding protein 1; Sos: son of sevenless; MEK: MAPK/ERK kinase; MAPK: mitogen activated protein kinase; STAT: signal transducer and activator of transcription; TFs: transcription factors.
